Ortholog: 5OH-HIP-CoA dehydrogenase
KEGG ortholog K28222
Symbol: scdC2, fadE30, ipdE1
EC: 1.3.99.-

[Reactions catalysed]
- 3-[(3aS,4S,5R,7aS)-5-Hydroxy-7a-methyl-1-oxooctahydro-1H-inden-4-yl]propanoyl-CoA + Acceptor <=> (2E)-3-[(3aS,4S,5R,7aS)-5-Hydroxy-7a-methyl-1-oxooctahydro-1H-inden-4-yl]prop-2-enoyl-CoA + Reduced acceptor (R13476)

[Pathways]
- Steroid degradation (map00984)
- Microbial metabolism in diverse environments (map01120)

[Genes in model organisms]
- Mycobacterium tuberculosis H37Rv: fadE30
